ACOT9 (Homo sapiens): relations recorded in HumanCyc
The pairs below are inferred automatically from reactions and complexes. Any citations are for those, not for the pair itself.

ACOT9 catalyses a step that follows the step catalysed by ACAA1 [PMID 6766863, 11330072]; ACAA2 [PMID 18371312]; HADHB [PMID 7639525]; SCP2 [PMID 10706581].
ACOT9 catalyses a step that precedes the step catalysed by AACS; ABHD14B [PMID 31478652]; ACAA1 [PMID 6766863, 11330072]; ACAA2 [PMID 18371312]; ACAT1 [PMID 3709573, 5725512, 16940157, 17371050, 20470824, 22465940 and 3 more]; ACAT2 [PMID 15733928]; ACLY [PMID 22718913]; ACSBG1; ACSBG2; ACSF3 [PMID 15469937, 16940157, 17762044, 20470824, 21846720, 22465940 and 3 more]; ACSL1 [PMID 10548543]; ACSL3; ACSL6 [PMID 15655248]; ACSM1 [PMID 10434065, 11470804, 12616642, 16940157, 20470824, 22465940 and 3 more]; ACSM3; ACSM4 [PMID 3705620, 5862532, 10434065, 12616642, 16940157, 20470824 and 4 more]; ACSM5 [PMID 3705620, 5862532, 10434065, 12616642, 16940157, 20470824 and 4 more]; ACSM6; ACSS1 [PMID 16788062, 16940157, 17762044, 20470824, 22465940, 22586271 and 2 more]; ACSS2 [PMID 10843999]; ACSS3 [PMID 16788062, 16940157, 17762044, 20470824, 22465940, 22586271 and 2 more]; ALDH1B1; ALDH3A1; ALDH3B1; ALDH3B2.
ACOT9 catalyses a step that precedes the step catalysed by ALDH6A1 [PMID 1527093, 10947204, 16940157, 20470824, 22465940, 22586271 and 2 more]; BCKDHA [PMID 2188967, 2365818, 3718468, 7918575, 9621512, 10745006 and 8 more]; BCKDHB [PMID 2188967, 2365818, 3718468, 7918575, 9621512, 10745006 and 8 more]; CPT1A [PMID 9691089]; CPT1B [PMID 9344464]; CPT1C; CPT2 [PMID 1528846, 7711730, 16940157, 20470824, 22465940, 22586271 and 2 more]; DBT [PMID 2188967, 2365818, 3718468, 7918575, 9621512, 10745006 and 8 more]; DHTKD1 [PMID 2188967, 9727038, 11752427, 15946682, 16940157, 20470824 and 5 more]; DLD [PMID 2188967, 2365818, 3174635, 3718468, 7918575, 8076640 and 16 more]; HADHB [PMID 1550553, 7639525, 16940157, 20470824, 22465940, 22586271 and 2 more]; SCP2 [PMID 10706581]; SLC27A2 [PMID 10198260, 21683154]; SLC27A4 [PMID 15653672]; SLC27A5.